Triacylglycerol (18:1(9Z)/18:1(9Z)/18:0) (cpd30600) in ModelSEED biochemistry

Formed in:
- octadecanoyl-CoA + 1,2-Diacyl-sn-glycerol (1,2-di-(9Z)-octadecenoyl, 18:1(9Z)/18:1(9Z)) <=> CoA + Triacylglycerol (18:1(9Z)/18:1(9Z)/18:0) (rxn34836)
Consumed in:
- H2O + Triacylglycerol (18:1(9Z)/18:1(9Z)/18:0) <=> H+ + ocdca + 1,2-Diacyl-sn-glycerol (1,2-di-(9Z)-octadecenoyl, 18:1(9Z)/18:1(9Z)) (rxn35130)